Relations of Homo sapiens FOXP1 in Comparative Toxicogenomics Database, through Pathway Commons
This database curates links between chemicals and genes. Its gene-to-gene pairs are inferred by rule, often only because both genes are linked to the same chemical, so the cited papers may not show a direct effect.

FOXP1 changes the state of MTOR [PMID 31494106].
FOXP1 controls expression of CYBB [PMID 31494106]; FN1 [PMID 31494106]; NOX4 [PMID 31494106].
FOXP1 has its expression controlled by INS [PMID 28628672]; NOG [PMID 27188386]; PPARA [PMID 19710929].
FOXP1 is affected by (+)-catechin [PMID 24763279]; (-)-demecolcine [PMID 23649840]; (-)-epigallocatechin 3-gallate [PMID 22079256]; 17beta-estradiol [PMID 22574217]; 3-isobutyl-1-methyl-7H-xanthine [PMID 28628672]; 4,4'-sulfonyldiphenol [PMID 31601247]; 4-(N-nitrosomethylamino)-1-(3-pyridyl)butan-1-one [PMID 35435490]; Arsenic [PMID 21291286, 25304211]; CGP 52608 [PMID 28238834]; Glucose [PMID 31494106]; N(alpha)-methyl-L-tryptophan [PMID 31054353]; Silver [PMID 26014281]; Vincristine [PMID 23649840]; acrolein [PMID 32699268]; aflatoxin B1 [PMID 27153756, 30157460]; all-trans-retinoic acid [PMID 20488242, 21934132]; alpha-pinene [PMID 32699268]; aristolochic acid A [PMID 33212167]; benzo[a]pyrene [PMID 20064835, 21569818, 27901495, 30157460]; benzo[a]pyrene diol epoxide I [PMID 20382639]; bisphenol A [PMID 22576693, 25663935, 28505145, 28628672, 31601247, 32145629]; bisphenol F [PMID 28628672]; cadmium atom [PMID 35301059]; chromium(6+) [PMID 30690063]; cisplatin [PMID 27392435].
FOXP1 is affected by copper(II) sulfate [PMID 19549813]; cyclosporin A [PMID 25562108]; dexamethasone [PMID 25047013, 28628672]; disodium selenite [PMID 18175754]; dorsomorphin [PMID 27188386]; doxorubicin [PMID 29803840]; formaldehyde [PMID 23649840]; fulvestrant [PMID 31601247]; hydralazine [PMID 17183730]; indometacin [PMID 28628672]; leflunomide [PMID 28988120]; menadione [PMID 20044591]; methylmercury chloride [PMID 28001369]; ozone [PMID 32699268]; paracetamol [PMID 21420995, 33387578]; phenylmercury acetate [PMID 26272509, 27188386]; pirinixic acid [PMID 19710929]; polychlorobiphenyl [PMID 21334430]; potassium chromate [PMID 22079256, 22714537]; quercetin [PMID 21632981]; rifampicin [PMID 24552687]; sirolimus [PMID 25663935]; triclosan [PMID 30510588]; valproic acid [PMID 17183730, 19136453, 24383497, 24935251, 25979313, 28001369]; volatile organic compound [PMID 32699268].
FOXP1 is affected by wortmannin [PMID 25663935].
FOXP1 is in a complex with RORA.